Set: CHENG_ABA2-MUTANT-HORMONE_UP
Species: Arabidopsis thaliana
Database: PlantGSEA
Description: Up-significant changes of gene expression in the aba2 mutant- Hormone-related genes (Table S1 PubmedID:19513806)

Although abscisic acid (ABA) and ethylene have antagonistic functions in the control of plant growth and development, including seed germination and early seedling development, it remains unknown whether a convergent point exists between these two signaling pathways or whether they operate in parallel in Arabidopsis thaliana. To eluciDate this issue, four ethylene mutants, ctr1, ein2, ein3, and ein6, were crossed with aba2 (also known as gin1-3) to generate double mutants. Genetic epistasis analysis revealed that all of the resulting double mutants displayed aba2 mutant phenotypes with a small plant size and wiltiness when grown in soil or on agar plates. Further ethylene sensitivity or triple response analyses demonstrated that these double mutants also retained the ctr1 or ein mutant phenotypes, showing ethylene constitutive triple and insensitive responses, respectively. Our current Data therefore demonstrate that ABA and ethylene act in parallel, at least in primary signal transduction pathways. Moreover, by microarray analysis we found that an ACC oxidase (ACO) was significantly upregulated in the aba2 mutant, whereas the 9-CIS-EPOXYCAROTENOID DIOXYGENASE 3 (NCED3) gene in ein2 was upregulated, and both the ABSCISIC ACID INSENSITIVE1 (ABI1) and cytochrome P450, family 707, subfamily A, polypeptide 2 (CYP707A2) genes in etr1-1 were downregulated. These Data further suggest that ABA and ethylene may control the hormonal biosynthesis, catabolism, or signaling of each other to enhance their antagonistic effects upon seed germination and early seedling growth
Authors: Liming Lai and Xijin Ge
Collection: Literature

Genes (47):
AT1G33590 PUB19 AT4G20830 AT3G55840 DREB2A TIFY7 AT2G43530 HSFA7A RLP12 COR15A SEN1 RD20 NAC3 PER4 ATL8 GH3.4 SYP121 SNC1 AT1G65870 WRKY18 AT4G21870 ANK AT1G20823 MYB51 MLP329
AT3G02840 ERD7 AT5G50760 RAB18 PP2-A5 LHY PDF1.2b AT2G33830 PUB22 AT5G35735 BCB UBC17 AT1G19320 AT4G14060 AT1G02360 AT5G16980 COR413IM1 PDF2.1 CNI1 GA20OX2 ADR1-L2 AT2G34930
